Caption: Involvement of plasma membrane-localized nitrate/ammonium/phosphate transporters in modulation of root traits, and the regulatory pathway of the phosphate transporter genes of the Phosphate Transporter 1 (PHT1) family. A–B: Transporters in Arabidopsis (Arabidopsis thaliana) (A) and rice (Oryza sativa) (B) involved in modulation of root traits in response to different external nitrate, ammonium or phosphate regimes. The plus (red) and minus (green) symbols denote a positive and a negative role, respectively, of the transporter on root traits. The plus symbols followed by ‘Ox’ (+Ox) indicate that the altered root traits result from overexpression of the transporter, and that the corresponding phenotypes has not been observed in mutants (no phenotype or not studied). PR: primary root; CR: crown root; LR: lateral root; RH: root hair. C: A simplified signaling cascade conserved in plants involving several regulatory genes monitoring PHT1 abundance. PHRs/PHLs: Phosphate Starvation Response/PHR-Like transcription factors; miR399s: microRNA399s; PHO2: Phosphate 2, a ubiquitin E2 conjugase. Dashed line indicates that regulatory genes upstream of PHR/PHLs are not included. Red line: transcriptional regulation; blue line: post-transcriptional regulation; green line: post-translational regulation.
Paper: Modulation of plant root traits by nitrogen and phosphate: transporters, long-distance signaling proteins and peptides, and potential artificial traps. Mian Gu, et al. Breed Sci. 2021 Feb;71(1):62-75. PMC7973493, F1
Pathway figure: Involvement of plasma membrane-localized nitrate/ammonium/phosphate transporters in modulation of root traits, and the regulatory pathway of the phosphate transporter genes of the Phosphate Transporter 1 (PHT1) family
